CTP biosynthesis via de novo pathway in Pelotomaculum thermopropionicum (strain DSM 13744 / JCM 10971 / SI)

Class: Pyrimidine metabolism

Sub-pathway: CTP from UDP
Step 2 of 2: CTP synthase, gene pyrG (PTH_2843), UniProt A5CYA0, EC 6.3.4.2
  UTP + L-glutamine + ATP + H2O = CTP + L-glutamate + ADP + phosphate + 2 H(+) [RHEA:26426]
  L-glutamine + H2O = L-glutamate + NH4(+) [RHEA:15889]
  UTP + NH4(+) + ATP = CTP + ADP + phosphate + 2 H(+) [RHEA:16597]
  Regulation: Allosterically activated by GTP, when glutamine is the substrate; GTP has no effect on the reaction when ammonia is the substrate. The allosteric effector GTP functions by stabilizing the protein conformation that binds the tetrahedral intermediate(s) formed during glutamine hydrolysis. Inhibited by the product CTP, via allosteric rather than competitive inhibition.
  Evidence for the pathway: by sequence model
